MNXR141448: dipeptidyl-peptidase IV

Reaction: Ala-Ala-4-Nitroanilide + H2O = 4-nitroaniline + alanylalanine
Not balanced or not checked.
Compounds:
- Ala-Ala-4-Nitroanilide (MNXM166909; sabiorkM:26151)
- H2O (WATER; mnx:WATER), H2O, charge 0, SMILES [H]O[H]
- 4-nitroaniline (MNXM2087; chebi:17064), C6H6N2O2, charge 0, SMILES NC1=CC=C([N+](=O)[O-])C=C1
- alanylalanine (MNXM739337; chebi:140570), C6H12N2O3, charge 0, SMILES CC(N)C(=O)NC(C)C(=O)O
EC numbers: 3.4.14.5 (dipeptidyl-peptidase IV)

The same reaction in each source database:
- SABIO-RK 10995: H2O + Ala-Ala-4-Nitroanilide = 4-Nitroaniline + Ala-Ala
